EC 6.2.1.66: glyine--[glycyl-carrier protein] ligase

Class: Ligases (EC 6.-.-.-) > Forming carbon-sulfur bonds (EC 6.2.-.-) > Acid--thiol ligases (EC 6.2.1.-)
Reaction catalysed:
- holo-[peptidyl-carrier protein] + glycine + ATP = glycyl-[peptidyl-carrier protein] + AMP + diphosphate
Rhea reactions: holo-[peptidyl-carrier protein] + glycine + ATP = glycyl-[peptidyl-carrier protein] + AMP + diphosphate (RHEA:61696)
Comments:
- The adenylation domain of the enzyme catalyzes the activation of glycine to (glycyl)adenylate, followed by the transfer of the activated compound to the free thiol of a phosphopantetheine arm of a peptidyl-carrier protein domain.
- The peptidyl-carrier protein domain may be part of the same protein (as in the case of DhbF in bacillibactin biosynthesis), or of a different protein.
- This activity is often found as part of a larger non-ribosomal peptide synthase.
Cofactors recorded on its proteins: pantetheine 4'-phosphate (2)
Pathways recorded on its proteins:
- Siderophore biosynthesis; bacillibactin biosynthesis (1)
- Antibiotic biosynthesis (1)

Swiss-Prot proteins (2 in 2 organisms):
- Bacillus subtilis (strain 168): dhbF (P45745)
- Streptomyces lavendulae: sfmB (B0CN26)
